Water
Caenorhabditis elegans, Comparative Toxicogenomics Database, MeSH D014867

Interactions in context:
- AQP-8 protein results in increased transport of Water (PMID 23334498)
- Mercury inhibits the reaction [AQP-8 protein results in increased transport of Water] (PMID 23334498)
